Organism: Arabidopsis thaliana
Source: AraCyc 15.0

Steps:
1. chorismate + L-glutamine => H+ + anthranilate + L-glutamate + pyruvate (EC 4.1.3.27)
   enzyme: anthranilate synthase, encoded by AT1G24807.1, AT1G25083.1, AT1G70570.2, AT1G25155.1, AT3G55870.3, AT1G24909.1; evidence: computational
   enzyme: anthranilate synthase, encoded by AT5G57890.1, AT1G25220.2; evidence: experimental, PMID 8400875
   enzyme: anthranilate synthase, encoded by AT2G29690.1; located in plastid; evidence: experimental, PMID 1392592
   enzyme: anthranilate synthase, encoded by AT5G05730.2; inhibited by L-tryptophan (allosteric); Km chorismate 180 µM; located in plastid; evidence: experimental, PMID 1392592, 7972519. Note: Complete inhibition by 10 uM tryptophan.
2. anthranilate + 5-phospho-α-D-ribose 1-diphosphate => N-(5-phosphoribosyl)-anthranilate + diphosphate (EC 2.4.2.18)
   enzyme: anthranilate phosphoribosyltransferase, encoded by AT5G17990.1; evidence: author statement, computational, experimental, PMID 1848010, 9017401
   enzyme: anthranilate phosphoribosyltransferase, encoded by AT1G70570.2; evidence: computational
3. N-(5-phosphoribosyl)-anthranilate => 1-(o-carboxyphenylamino)-1'-deoxyribulose 5'-phosphate (EC 5.3.1.24)
   enzyme: phosphoribosylanthranilate isomerase, encoded by AT1G07780.3, AT5G05590.1; located in plastid; evidence: experimental, PMID 7773017
   enzyme: phosphoribosylanthranilate isomerase, encoded by PAI4; evidence: author statement, PMID 8521489
   enzyme: phosphoribosylanthranilate isomerase, encoded by AT1G29410.2; located in plastid; evidence: computational, experimental, PMID 7773017
   enzyme: phosphoribosylanthranilate isomerase, encoded by AT1G07780.10; evidence: computational
4. H+ + 1-(o-carboxyphenylamino)-1'-deoxyribulose 5'-phosphate => (1S,2R)-1-C-(indol-3-yl)glycerol 3-phosphate + CO2 + H2O (EC 4.1.1.48)
   enzyme: indole-3-glycerol-phosphate synthase, encoded by AT2G04400.1; evidence: experimental, PMID 7610197
   enzyme: indole-3-glycerol-phosphate synthase, encoded by AT5G48220.1; evidence: computational
5. (1S,2R)-1-C-(indol-3-yl)glycerol 3-phosphate => indole + D-glyceraldehyde 3-phosphate (EC 4.1.2.8)
   enzyme: tryptophan synthase, alpha subunit, encoded by AT4G02610.1; located in chloroplast; evidence: experimental, PMID 7476868
   enzyme: tryptophan synthase, alpha subunit, encoded by AT3G54640.1; evidence: experimental, PMID 7476868
   enzyme: indole-3-glycerol-phosphate lyase, encoded by AT4G27070.1, TSBType2 (AT5G38530.1), AT5G28237.1; evidence: computational
   enzyme: indole-3-glycerol-phosphate lyase, encoded by AT5G54810.1; located in plastid; evidence: computational
6. indole + L-serine => L-tryptophan + H2O (EC 4.2.1.122)
   enzyme: tryptophan synthase (indole-salvaging), encoded by AT4G27070.1, AT5G28237.1, AT3G54640.1; evidence: computational
   enzyme: tryptophan synthase beta subunit, encoded by AT5G54810.1; located in plastid; evidence: experimental, PMID 1840915
   enzyme: tryptophan synthase, encoded by TSBType2 (AT5G38530.1); Km indole 0.074 µM, L-serine 35000 µM; evidence: experimental, PMID 20701934. Note: The kcat of the reaction measured using indole is 7.0 +/- 0.3 x 10^-3 s^-1. The kcat of the reaction measured using serine is 15.5 +/- 0.9 x 10^-3 s^-1[PMID 20701934].
   enzyme: AT4G02610.1, encoded by AT4G02610.1; located in chloroplast; evidence: computational

Genes (23): AT1G24807, AT1G25083, AT5G57890, AT1G70570, AT1G25155, AT3G55870, ASA2, ASA1, ASB1, AT1G24909, TRP1, PAI1, PAI4, PAI3, PAI2, AT2G04400, AT5G48220, AT4G02610, TSA1, TSB2, TSB1, TSBtype2, AT5G28237

This is the pathway L-tryptophan biosynthesis

Identifier: TRPSYN-PWY
Pathway class: L-tryptophan Biosynthesis
Part of: superpathway of phenylalanine, tyrosine and tryptophan biosynthesis
Linked pathways: 5-phospho-α-D-ribose 1-diphosphate -> PRPP biosynthesis I
Evidence: experimental
References: PMID 7640526, 7972519, 8400875, 7890741

Summary:
Tryptophan is an essential amino acid. It is synthesized by plants and microbes. The tryptophan biosynthesis pathway in plants is essentially the same as it occurs in microbes[PMID 7640526]. The primary role of the pathway in microbes is to supply tryptophan for protein biosynthesis. In contrast, plants also use the pathway to provide precursors for the synthesis of plant hormone auxin and plant secondary metabolites including glucosinolates and alkaloids. Like its counterpart in microbes, the plant enzyme, anthranilate synthase, catalyzing the first step of the pathway is feed-back regulated by the end product tryptophan[PMID 7972519]. Interestingly, naturally occurring feedback-insensitive anthranilate synthase has been reported in a few plants[PMID 9625706, 16989878]. Expression of the Arabidopsis anthranilate synthase genes is induced by wounding and pathogen infection[PMID 8400875]. The pathway occurs in the chloroplast[PMID 7890741].
